Source: MetaCyc pathway diagram

Processes:
1. NAD+ + (+)-(αS,βS)-guaiacylglycerol-β-guaiacyl ether => (2S)-3-hydroxy-1-(4-hydroxy-3-methoxyphenyl)-2-(2-methoxyphenoxy)propan-1-one + H+ + NADH
   catalysed by: LigL; LigN
2. NAD+ + (+)-(αR,βS)-guaiacylglycerol-β-guaiacyl ether => (2S)-3-hydroxy-1-(4-hydroxy-3-methoxyphenyl)-2-(2-methoxyphenoxy)propan-1-one + NADH + H+
   catalysed by: LigD
3. (2S)-3-hydroxy-1-(4-hydroxy-3-methoxyphenyl)-2-(2-methoxyphenoxy)propan-1-one + glutathione => (2S)-2-(glutathion-S-yl)-3-hydroxy-1-(4-hydroxy-3-methoxyphenyl)propan-1-one + guaiacol
   catalysed by: LigF
4. (2S)-2-(glutathion-S-yl)-3-hydroxy-1-(4-hydroxy-3-methoxyphenyl)propan-1-one + glutathione => 3-hydroxy-1-(4-hydroxy-3-methoxyphenyl)propan-1-one + GSSG
   catalysed by: LigG
5. NAD+ + (-)-(αS,βR)-guaiacylglycerol-β-guaiacyl ether => H+ + NADH + (2R)-3-hydroxy-1-(4-hydroxy-3-methoxyphenyl)-2-(2-methoxyphenoxy)propan-1-one
   catalysed by: LigL; LigN
6. (-)-(αR,βR)-guaiacylglycerol-β-guaiacyl ether + NAD+ => NADH + H+ + (2R)-3-hydroxy-1-(4-hydroxy-3-methoxyphenyl)-2-(2-methoxyphenoxy)propan-1-one
   catalysed by: LigD
7. glutathione + (2R)-3-hydroxy-1-(4-hydroxy-3-methoxyphenyl)-2-(2-methoxyphenoxy)propan-1-one => (2R)-2-(glutathion-S-yl)-3-hydroxy-1-(4-hydroxy-3-methoxyphenyl)propan-1-one + guaiacol
   catalysed by: LigE [cell outer membrane]
8. (2R)-2-(glutathion-S-yl)-3-hydroxy-1-(4-hydroxy-3-methoxyphenyl)propan-1-one + glutathione => 3-hydroxy-1-(4-hydroxy-3-methoxyphenyl)propan-1-one + GSSG

Pathway name: guaiacylglycerol-β-guaiacyl ether degradation

Identifier: PWY-6341
